GNG13
Organism: Homo sapiens
Identifier: Q9P2W3
Protein name: Guanine nucleotide-binding protein G(I)/G(S)/G(O) subunit gamma-13

Regulation collected from pathway and interaction resources:
hsa-miR-513a-5p targets the mRNA of GNG13 [miRTarBase; PMID 24252134]
hsa-miR-513b-5p targets the mRNA of GNG13 [miRTarBase; PMID 24252134]
hsa-miR-513c targets the mRNA of GNG13 [miRTarBase; PMID 24252134]
Binding partners, no direction known: GNB1 [HINT, HPRD; PMID 10570481, 12782285, 16301321]; GNB4 [HINT, HPRD; PMID 10570481, 12454992, 12782285]; GNB5 [HINT, HPRD, Lit-BM-17; PMID 11675383, 12606627]

Intercellular roles and location: intracellular, plasma membrane